Glutaryl-CoA (cpd00413) in ModelSEED biochemistry

formula C26H37N7O19P3S, charge -5, mass 877.0; SMILES CC(C)(COP(=O)([O-])OP(=O)([O-])OC[C@H]1O[C@@H](n2cnc3c(N)ncnc32)[C@H](O)[C@@H]1OP(=O)([O-])[O-])[C@@H](O)C(=O)NCCC(=O)NCCSC(=O)CCCC(=O)[O-]; InChIKey SYKWLIJQEHRDNH-CKRMAKSASA-I

Synonyms: 3'-phosphonatoadenosine 5'-{3-[(3R)-4-{[3-({2-[(4-carboxylatobutanoyl)sulfanyl]ethyl}amino)-3-oxopropyl]amino}-3-hydroxy-2,2-dimethyl-4-oxobutyl] diphosphate}; 4-carboxybutanoyl-CoA; 4-carboxylatobutanoyl-CoA(5-); glutaryl-CoA pentaanion; glutaryl-coenzyme A; glutaryl-coenzyme A(5-)

KEGG C00527; MetaCyc GLUTARYL-COA; ChEBI 57378; BiGG glutcoa

Formed in:
- NAD + CoA + 2-Oxoadipate <=> NADH + CO2 + Glutaryl-CoA (rxn01418, EC 1.2.4.2, 1.8.1.4)
- ATP + CoA + Glutarate <=> ADP + Phosphate + Glutaryl-CoA (rxn01730, EC 6.2.1.6)
- CO2 + Crotonyl-CoA + FADH2 => FAD + H+ + Glutaryl-CoA (rxn01802, EC 1.3.99.7)
- CoA + 3-Ketopimelyl-CoA <=> Acetyl-CoA + Glutaryl-CoA (rxn03866, EC 2.3.1.-)
- ATP + CoA + Glutarate <=> PPi + AMP + Glutaryl-CoA (rxn12263)
- FADH2 + Glutaconyl-1-CoA => FAD + Glutaryl-CoA (rxn12264)
- Succinyl-CoA + Glutarate <=> Succinate + Glutaryl-CoA (rxn43527)
Consumed in:
- Glutaryl-CoA + Dihydrolipoamide <=> CoA + S-Glutaryldihydrolipoamide (rxn01873, EC 2.3.1.61)
- Glutaryl-CoA + A <=> CO2 + Crotonyl-CoA + AH2 (rxn06172, EC 1.3.99.7)
- Glutaryl-CoA + A <=> Glutaconyl-1-CoA + AH2 (rxn06938, EC 1.3.99.32, 1.3.99.7)
- Glutaryl-CoA + Dihydrolipoamide <=> CoA + H+ + S-Glutaryldihydrolipoamide-E (rxn11960, EC 2.3.1.61)
- Glutaryl-CoA + ETF-Oxidized <=> Glutaconyl-1-CoA + ETF-Reduced (rxn19839, EC 1.3.8.-)
- H+ + Glutaryl-CoA + ETF-Oxidized <=> CO2 + Crotonyl-CoA + ETF-Reduced (rxn19840, EC 1.3.8.6)
- Glutaryl-CoA + Acceptor <=> Glutaconyl-1-CoA + Donor-H2 (rxn23274, EC 1.3.99.32)
- Glutaryl-CoA + Acceptor <=> CO2 + Crotonyl-CoA + Donor-H2 (rxn27890, EC 1.3.99.7)
- Glutaryl-CoA <=> CO2 + H+ + Crotonyl-CoA (rxn28276, EC 1.3.99.7)
- Glutaryl-CoA + Electron-transferring flavoprotein <=> CO2 + Crotonyl-CoA + Reduced electron-transferring flavoprotein (rxn39343)
- Glutaryl-CoA + Enzyme N6-(dihydrolipoyl)lysine <=> CoA + S-Glutaryldihydrolipoamide-E (rxn39347)
- Glutaryl-CoA + Electron-transferring flavoprotein <=> Glutaconyl-1-CoA + Reduced electron-transferring flavoprotein (rxn39990)
- Glutaryl-CoA => Glutarate + 2-oxoglutaryl-CoA (rxn44531)
- 2 H+ + Glutaryl-CoA + oxidized [electron-transfer flavoprotein] <=> CO2 + Crotonyl-CoA + Reduced electron-transferring flavoprotein (rxn48831)
- Glutaryl-CoA + L-lysyl-[protein] <=> CoA + H+ + N(6)-glutaryl-L-lysyl-[protein] (rxn49180)
- H+ + Glutaryl-CoA + oxidized [electron-transfer flavoprotein] <=> Glutaconyl-1-CoA + Reduced electron-transferring flavoprotein (rxn49360)
- O2 + Glutaryl-CoA => H2O2 + Glutaconyl-1-CoA (rxn51146)
- H2O + Glutaryl-CoA => CoA + H+ + Glutarate (rxn51203)
- Glutaryl-CoA + Sulfur-Acceptors <=> 2 H+ + Glutaconyl-1-CoA + Donor-H2 (rxn52465)
- H+ + Glutaryl-CoA + Malonyl-acyl-carrierprotein- <=> CoA + CO2 + 3-oxo-6-carboxyhexanoyl-[ACP] (rxn56422)
- Glutaryl-CoA + Malonyl-acyl-carrierprotein- <=> CoA + CO2 + H+ + a 3-oxopimeloyl-[acp] (rxn57444)